A human signalling or metabolic network element (an asterisk marks a variant)

Definition
(CC,CXC) -> (CCR,CXCR) -> GNB/G -> PI3Kgamma

Steps
1) (CC,CXC) (CCL1, CCL2, CCL3, CCL4, CXCL8) activates (CCR,CXCR) (CCR3, CCR4, CCR8, CXCR2).
2) (CCR,CXCR) activates GNB/G (GNB1, GNB2, GNB3, GNB4, GNB5, GNG2, GNG3, GNG4, GNG5, GNG7, GNG8, GNG10, GNG11, GNG12, GNG13, GNGT1, GNGT2).
3) GNB/G activates PI3Kgamma (PIK3CG, PIK3R5, PIK3R6).

Genes
CCL1; C-C motif chemokine ligand 1 (GeneID 6346)
CCL2; C-C motif chemokine ligand 2 (GeneID 6347)
CCL3; C-C motif chemokine ligand 3 (GeneID 6348)
CCL4; C-C motif chemokine ligand 4 (GeneID 6351)
CXCL8; C-X-C motif chemokine ligand 8 (GeneID 3576)
CCR3; C-C motif chemokine receptor 3 (GeneID 1232)
CCR4; C-C motif chemokine receptor 4 (GeneID 1233)
CCR8; C-C motif chemokine receptor 8 (GeneID 1237)
CXCR2; C-X-C motif chemokine receptor 2 (GeneID 3579)
GNB1; G protein subunit beta 1 (GeneID 2782)
GNB2; G protein subunit beta 2 (GeneID 2783)
GNB3; G protein subunit beta 3 (GeneID 2784)
GNB4; G protein subunit beta 4 (GeneID 59345)
GNB5; G protein subunit beta 5 (GeneID 10681)
GNG2; G protein subunit gamma 2 (GeneID 54331)
GNG3; G protein subunit gamma 3 (GeneID 2785)
GNG4; G protein subunit gamma 4 (GeneID 2786)
GNG5; G protein subunit gamma 5 (GeneID 2787)
GNG7; G protein subunit gamma 7 (GeneID 2788)
GNG8; G protein subunit gamma 8 (GeneID 94235)
GNG10; G protein subunit gamma 10 (GeneID 2790)
GNG11; G protein subunit gamma 11 (GeneID 2791)
GNG12; G protein subunit gamma 12 (GeneID 55970)
GNG13; G protein subunit gamma 13 (GeneID 51764)
GNGT1; G protein subunit gamma transducin 1 (GeneID 2792)
GNGT2; G protein subunit gamma transducin 2 (GeneID 2793)
PIK3CG; phosphatidylinositol-4,5-bisphosphate 3-kinase catalytic subunit gamma (GeneID 5294)
PIK3R5; phosphoinositide-3-kinase regulatory subunit 5 (GeneID 23533)
PIK3R6; phosphoinositide-3-kinase regulatory subunit 6 (GeneID 146850)

This network is CCR/CXCR-GNB/G-PI3K signaling pathway.
KEGG network element N01746, Homo sapiens
Type: Reference

Network maps
Chemokine signaling (nt06533)

Pathways
Chemokine signaling pathway (hsa04062)

References
de Oliveira S et al. Neutrophil migration in infection and wound repair: going forward in reverse. Nat Rev Immunol 16:378-91 (2016) doi:10.1038/nri.2016.49
O'Hayre M et al. Chemokines and cancer: migration, intracellular signalling and intercellular communication in the microenvironment. Biochem J 409:635-49 (2008) doi:10.1042/BJ20071493
Curnock AP et al. Chemokine signalling: pivoting around multiple phosphoinositide 3-kinases. Immunology 105:125-36 (2002) doi:10.1046/j.1365-2567.2002.01345.x
Ono SJ et al. Chemokines: roles in leukocyte development, trafficking, and effector function. J Allergy Clin Immunol 111:1185-99; quiz 1200 (2003) doi:10.1067/mai.2003.1594
